Corticosterone
Ovis aries, Comparative Toxicogenomics Database, MeSH D003345

Interactions in context:
- PRL protein results in increased secretion of Corticosterone (PMID 18609294)
